5-methyl-1-naphthoate 3-hydroxylase
Rhea reaction RHEA:41452

Enzyme classification: EC 1.14.13.189, 5-methyl-1-naphthoate 3-hydroxylase
Equation: 5-methyl-1-naphthoate + NADPH + O2 + H(+) = 3-hydroxy-5-methyl-1-naphthoate + NADP(+) + H2O
Left side:
- 5-methyl-1-naphthoate: CHEBI:78251; formula C12H9O2, charge -1; SMILES Cc1cccc2c(C(=O)[O-])cccc12
- NADPH [NADPH(4−)]: CHEBI:57783; formula C21H26N7O17P3, charge -4; SMILES NC(=O)C1=CN([C@@H]2O[C@H](COP(=O)([O-])OP(=O)([O-])OC[C@H]3O[C@@H](n4cnc5c(N)ncnc54)[C@H](OP(=O)([O-])[O-])[C@@H]3O)[C@@H](O)[C@H]2O)C=CC1
- O2 [dioxygen]: CHEBI:15379; formula O2, charge 0; SMILES O=O
- H(+) [hydron]: CHEBI:15378; formula H, charge 1; SMILES [H+]
Right side:
- 3-hydroxy-5-methyl-1-naphthoate: CHEBI:78252; formula C12H9O3, charge -1; SMILES Cc1cccc2c(C(=O)[O-])cc(O)cc12
- NADP(+) [NADP(3−)]: CHEBI:58349; formula C21H25N7O17P3, charge -3; SMILES NC(=O)c1ccc[n+]([C@@H]2O[C@H](COP(=O)([O-])OP(=O)([O-])OC[C@H]3O[C@@H](n4cnc5c(N)ncnc54)[C@H](OP(=O)([O-])[O-])[C@@H]3O)[C@@H](O)[C@H]2O)c1
- H2O [water]: CHEBI:15377; formula H2O, charge 0; SMILES O
Reaction SMILES (left to right): CC1=C2C=CC=C(C(=O)[O-])C2=CC=C1.NC(=O)C1=CN([C@@H]2O[C@H](COP(=O)([O-])OP(=O)([O-])OC[C@H]3O[C@@H](N4C=NC5=C4N=CN=C5N)[C@H](OP(=O)([O-])[O-])[C@@H]3O)[C@@H](O)[C@H]2O)C=CC1.O=O.[H+]>>CC1=C2C=C(O)C=C(C(=O)[O-])C2=CC=C1.NC(=O)C1=CC=C[N+]([C@@H]2O[C@H](COP(=O)([O-])OP(=O)([O-])OC[C@H]3O[C@@H](N4C=NC5=C4N=CN=C5N)[C@H](OP(=O)([O-])[O-])[C@@H]3O)[C@@H](O)[C@H]2O)=C1.[H]O[H]
Status: approved, chemically balanced.
Cross-references: KEGG R10725; MetaCyc RXN-15303

Enzymes curated in Swiss-Prot (1 proteins, 1 organisms):
- Streptomyces sahachiroi: aziB1, 5-methyl-1-naphthoate 3-hydroxylase (B4XY99; experimental; PMID:20485749)

Literature: PMID:20485749
